Organism: Mus musculus
Source: miRTarBase
Content: experimentally tested microRNA to target interactions; genes are those of the organism named

Weak evidence from HITS-CLIP, PMID 21258322 (186):
2810021J22Rik, 6030458C11Rik, Acer1, Ajuba, Akap5, Akap8, Angptl7, Ankrd28, Ap3s2, Arf3, Azi2, Bbs1, Birc5, Bpnt1, Bub1, Bysl, C2cd2l, Cbln3, Ccdc157, Cd93, Cdk7, Cenpl, Cep97, Cflar, Commd8,
Cpa4, Cracr2b, Csrnp2, Ctps2, Cts8, Cwc25, Cyb5d2, D17H6S53E, Dars2, Ddhd2, Decr2, Dennd6a, Dhx37, Dll3, Dnaja1, Dnase2a, Dusp3, Dynll1, Dzank1, Efr3b, Exosc4, Fadd, Fam227a, Fbxo43, Fitm2,
Gaa, Gal3st3, Gdf3, Gdpgp1, Gipc1, Git2, Gje1, Gls, Gm12250, Gng2, Gngt1, Gpr68, Gtpbp3, Hacd3, Hnrnpab, Hnrnpc, Ifnar1, Il1rl1, Inpp5e, Irgm2, Itpripl1, Klhl41, Knop1, Ldlrad2, Lix1,
Lpp, Lrrc58, Lrrn4cl, Luc7l2, Man2a2, Map3k20, Matcap1, Mbd4, Mcc, Mdc1, Mga, Mmp25, Mrgprb1, Mrpl15, Mrpl35, Mrpl40, Mzt1, Ncbp3, Nip7, Nmrk2, Noc3l, Nop9, Nploc4, Nup214, Ocln,
Onecut3, Ooep, Orai3, Osbpl8, Ostf1, P2rx7, Paqr5, Paxip1, Pcdhb13, Pigv, Pin1, Plin3, Pmaip1, Polr1b, Polr3gl, Pphln1, Ppih, Ppm1k, Prdm9, Prpf4, Psmd9, Pycr1, Rac2, Rasal2, Rbak,
Rbm11, Rbms2, Rfxank, Rmi2, Rnd1, Rrp36, Sass6, Scd4, Scn2b, Sco1, Sema4b, Sgms2, Slc15a1, Slc25a51, Slc28a3, Slc38a6, Smco1, Sox7, Spib, Stk11ip, Stx17, Stxbp5l, Sult1b1, Supt7l, Syt12,
Syt15, Tars2, Tbl1xr1, Tbx20, Tex9, Tfcp2, Thap2, Tln2, Tmem278, Tmx4, Tor1aip2, Tox4, Trim36, Trmt10a, Tspyl1, Tulp3, Ubac1, Ube2v2, Vamp3, Vsig10, Wipf2, Xpo1, Zbtb8a, Zdhhc3, Zfp113,
Zfp26, Zfp317, Zfp345, Zfp37, Zfp382, Zfp398, Zfp444, Zfp799, Zfp830, Zfp882, Zmat3

Weak evidence from HITS-CLIP, PMID 23597149 (1):
Cyb5r1

Weak evidence from HITS-CLIP, PMID 25083871 (19):
Cdc37 Dtwd2 Ehd3 Entpd5 Irf1 Kcnk6 Mroh1 Nkiras1 Plekhh1 Rchy1 Rps3 Sema3e Sirpa Smtnl2 Trappc13 Xrcc2 Zc3hav1l Zfp169 Zfp780b

microRNA: mmu-miR-5135
